Cevimeline (INN)
KEGG drug D07667

Properties
Formula: C10H17NOS
Exact mass: 199.1031
Mol weight: 199.32

Efficacy
Salivation accelaletor, Muscarinic acetylcholine receptor agonist

Targets
CHRM3

Pathways of the targets
Neuroactive ligand-receptor interaction (hsa04080)
Cholinergic synapse (hsa04725)
Salivary secretion (hsa04970)

Metabolism
Enzyme: CYP2D6, CYP3A4

Class
Neuropsychiatric agent
DG01490  Muscarinic cholinergic receptor agonist
DG01719  Parasympathomimetic agent
Metabolizing enzyme substrate
DG01644  CYP2D6 substrate
DG01633  CYP3A/CYP3A4 substrate
DG02913  CYP3A4 substrate

Classification
Anatomical Therapeutic Chemical (ATC) classification > N NERVOUS SYSTEM > N07 OTHER NERVOUS SYSTEM DRUGS > N07A PARASYMPATHOMIMETICS > N07AX Other parasympathomimetics > N07AX03 Cevimeline
Drug groups > Neuropsychiatric agent > DG01490  Muscarinic cholinergic receptor agonist > DG00993  Cevimeline
Drug groups > Neuropsychiatric agent > DG01719  Parasympathomimetic agent > DG00993  Cevimeline
Drug groups > Metabolizing enzyme substrate > DG01644  CYP2D6 substrate > DG00993  Cevimeline
Drug groups > Metabolizing enzyme substrate > DG01633  CYP3A/CYP3A4 substrate > DG02913  CYP3A4 substrate > DG00993  Cevimeline
Target-based classification of drugs > G Protein-coupled receptors > Rhodopsin family > Acetylcholine (muscarinic) > CHRM3
Drug metabolizing enzymes and transporters [br08309.html] > Drug metabolizing enzymes

Comment
Arecoline derivative
ATC code: N07AX03
Chemical structure group: DG00993
Product (DG00993): D00661<JP/US>

Cross-references
CAS: 107233-08-9
PubChem: 51091969
ChEBI: 3568
LigandBox: D07667
J-GLOBAL: J1.049.900C
